Organisms with evidence: Fusarium incarnatum, Arabidopsis thaliana
Source: MetaCyc

Steps:
1. L-tryptophan + oxygen + a reduced [NADPH-hemoprotein reductase] => N2-hydroxy-L-tryptophan + an oxidized [NADPH-hemoprotein reductase] + H2O + H+
   enzyme: L-tryptophan N-monooxygenase [Fusarium incarnatum], encoded by APS8 (D2IKP1)
2. N2-hydroxy-L-tryptophan + oxygen + a reduced [NADPH-hemoprotein reductase] => N2,N2-dihydroxy-L-tryptophan + an oxidized [NADPH-hemoprotein reductase] + H2O
   enzyme: N-hydroxy-L-tryptophan N-monooxygenase [Arabidopsis thaliana], encoded by CYP79B2 (At4g39950), CYP79B3 (At2g22330)
3. H+ + N2,N2-dihydroxy-L-tryptophan => (E)-(indol-3-yl)acetaldehyde oxime + CO2 + H2O (spontaneous)
   enzyme: N,N-dihydroxy-L-tryptophan carboxy-lyase [Arabidopsis thaliana], encoded by CYP79B2 (At4g39950), CYP79B3 (At2g22330)
4. (E)-(indol-3-yl)acetaldehyde oxime <=> (Z)-indol-3-ylacetaldoxime
   enzyme: indole-3-acetaldoxime dehydratase [Arabidopsis thaliana], encoded by CYP71A12, CYP71A13 (At2g30770)
5. (Z)-indol-3-ylacetaldoxime => (indole-3-yl)acetonitrile + H2O
   enzyme: indole-3-acetaldoxime dehydratase [Arabidopsis thaliana], encoded by CYP71A12, CYP71A13 (At2g30770)
6. (indole-3-yl)acetonitrile + oxygen + a reduced [NADPH-hemoprotein reductase] => 2-hydroxy-2-(1H-indol-3-yl)acetonitrile + H2O + an oxidized [NADPH-hemoprotein reductase]
   enzyme: indole-3-acetaldoxime dehydratase [Arabidopsis thaliana], encoded by CYP71A12, CYP71A13 (At2g30770)
7. 2-hydroxy-2-(1H-indol-3-yl)acetonitrile + oxygen => indole-3-carbonyl nitrile + hydrogen peroxide (EC 1.1.3.-)
   enzyme: 2-hydroxy-2-(1H-indol-3-yl)acetonitrile oxidase [Arabidopsis thaliana], encoded by FOX1 (At1g26380)
8. indole-3-carbonyl nitrile + a reduced [NADPH-hemoprotein reductase] + oxygen => 4-hydroxyindole-3-carbonyl nitrile + an oxidized [NADPH-hemoprotein reductase] + H2O (EC 1.14.14.165)
   enzyme: indole-3-carbonyl nitrile 4-hydroxylase [Arabidopsis thaliana], encoded by CYP82C2 (At4g31970)

Genes (7): APS8, CYP79B2, CYP79B3, CYP71A12, CYP71A13, FOX1, CYP82C2

This is the pathway 4-hydroxyindole-3-carbonyl nitrile biosynthesis

Identifier: PWY-8024
Pathway class: Nitrogen-Containing Secondary Compound Biosynthesis
Expected taxonomic range: Viridiplantae
Expected taxonomic range: Viridiplantae
